Left side:
- thymine (outside): CHEBI:17821; formula C5H6N2O2, charge 0; SMILES Cc1c[nH]c(=O)[nH]c1=O
Right side:
- thymine (inside): CHEBI:17821; formula C5H6N2O2, charge 0; SMILES Cc1c[nH]c(=O)[nH]c1=O
Reaction SMILES (left to right): CC1=CNC(=O)NC1=O>>CC1=CNC(=O)NC1=O
Status: approved, transport across a membrane, chemically balanced.

Enzymes curated in Swiss-Prot (9 proteins, 6 organisms):
- Homo sapiens (Human): SLC29A2, Equilibrative nucleoside transporter 2 (Q14542; physiological direction left-to-right and right-to-left; experimental; PMID:21795683); SLC29A1, Equilibrative nucleoside transporter 1 (Q99808; experimental; PMID:21795683)
- Plasmodium falciparum (isolate 3D7): NT1, Nucleoside transporter 1 (Q8IDM6; experimental; PMID:10861212)
- Mus musculus (Mouse): Slc29a2, Equilibrative nucleoside transporter 2 (Q61672; physiological direction left-to-right and right-to-left; by similarity); Slc29a1, Equilibrative nucleoside transporter 1 (Q9JIM1; by similarity)
- Plasmodium berghei (strain Anka): NT1, Nucleoside transporter 1 (A0A509AYF4; by similarity)
- Plasmodium vivax (strain Salvador I): NT1, Nucleoside transporter 1 (A5K8B0; by similarity)
- Rattus norvegicus (Rat): Slc29a1, Equilibrative nucleoside transporter 1 (O54698; by similarity); Slc29a2, Equilibrative nucleoside transporter 2 (O54699; physiological direction left-to-right and right-to-left; by similarity)

Literature: PMID:10861212, PMID:12006583, PMID:21795683

These participants make up RHEA:71527: thymine(out) = thymine(in)
Cross-references: Reactome R-HSA-109527.3; Reactome R-HSA-109529.3
